Pathway: IMP biosynthesis via de novo pathway
Organism: Pyrococcus abyssi (strain GE5 / Orsay)

Class: Purine metabolism

Sub-pathway: N(1)-(5-phospho-D-ribosyl)glycinamide from 5-phospho-alpha-D-ribose 1-diphosphate
Step 1 of 2: Amidophosphoribosyltransferase, gene purF (PYRAB02210), UniProt Q9V253, EC 2.4.2.14
  5-phospho-beta-D-ribosylamine + L-glutamate + diphosphate = 5-phospho-alpha-D-ribose 1-diphosphate + L-glutamine + H2O [RHEA:14905]
  Cofactors: Mg(2+), [4Fe-4S] cluster
  Evidence for the pathway: by sequence model
Step 2 of 2: Phosphoribosylamine--glycine ligase, gene purD (PYRAB16370), UniProt Q9UY71, EC 6.3.4.13
  5-phospho-beta-D-ribosylamine + glycine + ATP = N(1)-(5-phospho-beta-D-ribosyl)glycinamide + ADP + phosphate + H(+) [RHEA:17453]
  Cofactors: Mg(2+), Mn(2+)
  Evidence for the pathway: by sequence model

Sub-pathway: N(2)-formyl-N(1)-(5-phospho-D-ribosyl)glycinamide from N(1)-(5-phospho-D-ribosyl)glycinamide (formate route)
Step 1 of 1: Formate-dependent phosphoribosylglycinamide formyltransferase, gene purT (PYRAB16410), UniProt Q9UY67, EC 6.3.1.21
  N(1)-(5-phospho-beta-D-ribosyl)glycinamide + formate + ATP => N(2)-formyl-N(1)-(5-phospho-beta-D-ribosyl)glycinamide + ADP + phosphate + H(+) [RHEA:24829]
  Function: Involved in the de novo purine biosynthesis. Catalyzes the transfer of formate to 5-phospho-ribosyl-glycinamide (GAR), producing 5-phospho-ribosyl-N-formylglycinamide (FGAR). Formate is provided by PurU via hydrolysis of 10-formyl-tetrahydrofolate.
  Evidence for the pathway: by sequence model

Sub-pathway: 5-amino-1-(5-phospho-D-ribosyl)imidazole from N(2)-formyl-N(1)-(5-phospho-D-ribosyl)glycinamide
Step 1 of 2: Phosphoribosylformylglycinamidine synthase subunit PurL, gene purL (PYRAB17420), UniProt Q9UXW6, EC 6.3.5.3
  N(2)-formyl-N(1)-(5-phospho-beta-D-ribosyl)glycinamide + L-glutamine + ATP + H2O = 2-formamido-N(1)-(5-O-phospho-beta-D-ribosyl)acetamidine + L-glutamate + ADP + phosphate + H(+) [RHEA:17129]
  Location: Cytoplasm
  Function: Part of the phosphoribosylformylglycinamidine synthase complex involved in the purines biosynthetic pathway. Catalyzes the ATP-dependent conversion of formylglycinamide ribonucleotide (FGAR) and glutamine to yield formylglycinamidine ribonucleotide (FGAM) and glutamate. The FGAM synthase complex is composed of three subunits. PurQ produces an ammonia molecule by converting glutamine to glutamate. PurL transfers the ammonia molecule to FGAR to form FGAM in an ATP-dependent manner. PurS interacts with PurQ and PurL and is thought to assist in the transfer of the ammonia molecule from PurQ to PurL.
  Evidence for the pathway: by sequence model
Step 1 of 2: Phosphoribosylformylglycinamidine synthase subunit PurQ, gene purQ (PYRAB17430), UniProt Q9UXW5, EC 6.3.5.3, 3.5.1.2
  N(2)-formyl-N(1)-(5-phospho-beta-D-ribosyl)glycinamide + L-glutamine + ATP + H2O = 2-formamido-N(1)-(5-O-phospho-beta-D-ribosyl)acetamidine + L-glutamate + ADP + phosphate + H(+) [RHEA:17129]
  L-glutamine + H2O = L-glutamate + NH4(+) [RHEA:15889]
  Location: Cytoplasm
  Function: Part of the phosphoribosylformylglycinamidine synthase complex involved in the purines biosynthetic pathway. Catalyzes the ATP-dependent conversion of formylglycinamide ribonucleotide (FGAR) and glutamine to yield formylglycinamidine ribonucleotide (FGAM) and glutamate. The FGAM synthase complex is composed of three subunits. PurQ produces an ammonia molecule by converting glutamine to glutamate. PurL transfers the ammonia molecule to FGAR to form FGAM in an ATP-dependent manner. PurS interacts with PurQ and PurL and is thought to assist in the transfer of the ammonia molecule from PurQ to PurL.
  Evidence for the pathway: by sequence model
Step 2 of 2: Phosphoribosylformylglycinamidine cyclo-ligase, gene purM (PYRAB16520), UniProt Q9UY56, EC 6.3.3.1
  2-formamido-N(1)-(5-O-phospho-beta-D-ribosyl)acetamidine + ATP = 5-amino-1-(5-phospho-beta-D-ribosyl)imidazole + ADP + phosphate + H(+) [RHEA:23032]
  Location: Cytoplasm
  Evidence for the pathway: by sequence model

Sub-pathway: 5-amino-1-(5-phospho-D-ribosyl)imidazole-4-carboxylate from 5-amino-1-(5-phospho-D-ribosyl)imidazole (N5-CAIR route)
Step 2 of 2: N5-carboxyaminoimidazole ribonucleotide mutase, gene purE (PYRAB16400), UniProt Q9UY68, EC 5.4.99.18
  5-carboxyamino-1-(5-phospho-D-ribosyl)imidazole + H(+) = 5-amino-1-(5-phospho-D-ribosyl)imidazole-4-carboxylate [RHEA:13193]
  Evidence for the pathway: by sequence model

Sub-pathway: 5-amino-1-(5-phospho-D-ribosyl)imidazole-4-carboxamide from 5-amino-1-(5-phospho-D-ribosyl)imidazole-4-carboxylate
Step 1 of 2: Phosphoribosylaminoimidazole-succinocarboxamide synthase, gene purC (PYRAB02200), UniProt Q9V254, EC 6.3.2.6
  5-amino-1-(5-phospho-D-ribosyl)imidazole-4-carboxylate + L-aspartate + ATP = (2S)-2-[5-amino-1-(5-phospho-beta-D-ribosyl)imidazole-4-carboxamido]succinate + ADP + phosphate + 2 H(+) [RHEA:22628]
Step 2 of 2: Adenylosuccinate lyase, gene purB (PYRAB12550), UniProt Q9UZ99, EC 4.3.2.2
  N(6)-(1,2-dicarboxyethyl)-AMP => fumarate + AMP [RHEA:16853]
  (2S)-2-[5-amino-1-(5-phospho-beta-D-ribosyl)imidazole-4-carboxamido]succinate => 5-amino-1-(5-phospho-beta-D-ribosyl)imidazole-4-carboxamide + fumarate [RHEA:23920]
  Function: Catalyzes two reactions in de novo purine nucleotide biosynthesis. Catalyzes the breakdown of 5-aminoimidazole- (N-succinylocarboxamide) ribotide (SAICAR or 2-[5-amino-1-(5-phospho-beta-D-ribosyl)imidazole-4-carboxamido]succinate) to 5-aminoimidazole-4-carboxamide ribotide (AICAR or 5-amino-1-(5-phospho-beta-D-ribosyl)imidazole-4-carboxamide) and fumarate, and of adenylosuccinate (ADS or N(6)-(1,2-dicarboxyethyl)-AMP) to adenosine monophosphate (AMP) and fumarate.

Sub-pathway: 5-formamido-1-(5-phospho-D-ribosyl)imidazole-4-carboxamide from 5-amino-1-(5-phospho-D-ribosyl)imidazole-4-carboxamide (formate route)
Step 1 of 1: 5-formaminoimidazole-4-carboxamide-1-(beta)-D-ribofuranosyl 5'-monophosphate synthetase, gene purP (PYRAB08010), UniProt Q9V0I8, EC 6.3.4.23
  5-amino-1-(5-phospho-beta-D-ribosyl)imidazole-4-carboxamide + formate + ATP = 5-formamido-1-(5-phospho-D-ribosyl)imidazole-4-carboxamide + ADP + phosphate [RHEA:24836]
  Cofactors: Mg(2+), Mn(2+)
  Function: Catalyzes the ATP- and formate-dependent formylation of 5-aminoimidazole-4-carboxamide-1-beta-d-ribofuranosyl 5'-monophosphate (AICAR) to 5-formaminoimidazole-4-carboxamide-1-beta-d-ribofuranosyl 5'-monophosphate (FAICAR) in the absence of folates.
  Evidence for the pathway: by sequence model
